RHEA:52584: 3alpha-hydroxybile acid CoA 3-dehydrogenase

Enzyme classification: EC 1.1.1.395, 3alpha-hydroxybile acid CoA 3-dehydrogenase
Equation: chenodeoxycholoyl-CoA + NAD(+) = 7alpha-hydroxy-3-oxochol-24-oyl-CoA + NADH + H(+)
Left side:
- chenodeoxycholoyl-CoA [chenodeoxycholoyl-CoA(4−)]: CHEBI:62989; formula C45H70N7O19P3S, charge -4; SMILES C[C@H](CCC(=O)SCCNC(=O)CCNC(=O)[C@H](O)C(C)(C)COP(=O)([O-])OP(=O)([O-])OC[C@H]1O[C@@H](n2cnc3c(N)ncnc32)[C@H](O)[C@@H]1OP(=O)([O-])[O-])[C@H]1CC[C@H]2[C@@H]3[C@H](O)C[C@@H]4C[C@H](O)CC[C@]4(C)[C@H]3CC[C@]12C
- NAD(+) [NAD(1−)]: CHEBI:57540; formula C21H26N7O14P2, charge -1; SMILES NC(=O)c1ccc[n+]([C@@H]2O[C@H](COP(=O)([O-])OP(=O)([O-])OC[C@H]3O[C@@H](n4cnc5c(N)ncnc54)[C@H](O)[C@@H]3O)[C@@H](O)[C@H]2O)c1
Right side:
- 7alpha-hydroxy-3-oxochol-24-oyl-CoA [3-oxochenodeoxycholoyl-CoA(4−)]: CHEBI:136698; formula C45H68N7O19P3S, charge -4; SMILES C[C@H](CCC(=O)SCCNC(=O)CCNC(=O)[C@H](O)C(C)(C)COP(=O)([O-])OP(=O)([O-])OC[C@H]1O[C@@H](n2cnc3c(N)ncnc32)[C@H](O)[C@@H]1OP(=O)([O-])[O-])[C@H]1CC[C@H]2[C@@H]3[C@H](O)C[C@@H]4CC(=O)CC[C@]4(C)[C@H]3CC[C@]12C
- NADH [NADH(2−)]: CHEBI:57945; formula C21H27N7O14P2, charge -2; SMILES NC(=O)C1=CN([C@@H]2O[C@H](COP(=O)([O-])OP(=O)([O-])OC[C@H]3O[C@@H](n4cnc5c(N)ncnc54)[C@H](O)[C@@H]3O)[C@@H](O)[C@H]2O)C=CC1
- H(+) [hydron]: CHEBI:15378; formula H, charge 1; SMILES [H+]
Reaction SMILES (left to right): [H][C@@]12C[C@H](O)CC[C@]1(C)[C@@]1([H])CC[C@]3(C)[C@@]([H])([C@]([H])(C)CCC(=O)SCCNC(=O)CCNC(=O)[C@H](O)C(C)(C)COP(=O)([O-])OP(=O)([O-])OC[C@H]4O[C@@H](N5C=NC6=C5N=CN=C6N)[C@H](O)[C@@H]4OP(=O)([O-])[O-])CC[C@@]3([H])[C@]1([H])[C@H](O)C2.NC(=O)C1=CC=C[N+]([C@@H]2O[C@H](COP(=O)([O-])OP(=O)([O-])OC[C@H]3O[C@@H](N4C=NC5=C4N=CN=C5N)[C@H](O)[C@@H]3O)[C@@H](O)[C@H]2O)=C1>>[H][C@@]12CC(=O)CC[C@]1(C)[C@@]1([H])CC[C@]3(C)[C@@]([H])([C@]([H])(C)CCC(=O)SCCNC(=O)CCNC(=O)[C@H](O)C(C)(C)COP(=O)([O-])OP(=O)([O-])OC[C@H]4O[C@@H](N5C=NC6=C5N=CN=C6N)[C@H](O)[C@@H]4OP(=O)([O-])[O-])CC[C@@]3([H])[C@]1([H])[C@H](O)C2.NC(=O)C1=CN([C@@H]2O[C@H](COP(=O)([O-])OP(=O)([O-])OC[C@H]3O[C@@H](N4C=NC5=C4N=CN=C5N)[C@H](O)[C@@H]3O)[C@@H](O)[C@H]2O)C=CC1.[H+]
Status: approved, chemically balanced.
Gene Ontology function: GO:0033792 3alpha-hydroxy bile acid-CoA-ester 3-dehydrogenase activity
Cross-references: MetaCyc RXN-17399
Specific form of: a 3alpha-hydroxy bile acid CoA + NAD(+) = a 3-oxo bile acid CoA + NADH + H(+) (RHEA:55380)

Enzymes curated in Swiss-Prot (2 proteins, 1 organisms):
- Clostridium scindens (strain JCM 10418 / VPI 12708): baiA1, 3alpha-hydroxy bile acid-CoA-ester 3-dehydrogenase 1/3 (P07914; experimental; PMID:23836456); baiA2, 3alpha-hydroxy bile acid-CoA-ester 3-dehydrogenase 2 (P19337; experimental; PMID:23836456)

Literature: PMID:23836456
